# ZXDA (zinc finger X-linked duplicated A)

Organism: Homo sapiens
Source: CollecTRI2
Regulator class: DNA-binding transcription factor
Content: signed links from curated resources and from text mining of abstracts (ExTRI2); counts in brackets are statements of an increase or a decrease

Targets with no sign in the literature, given a positive sign by the database's default rules (1):
- CDKN2A (cyclin dependent kinase inhibitor 2A): HTRI; PMID 19340300
